Caption: History and metabolites of 5-FU. (A) A timeline of the genesis of the relationship between 5-FU and TS. (B) The metabolic pathway to FdUMP. On the left of the figure we show the main metabolic pathways to the 5-FU metabolite FdUMP. TP is thymidine phosphorylase; TK is thymidine kinase; OPRT is orate phosphoribosyltransferase; RR is ribonucleotide reductase. Note that the common pathway in cancer cells metabolize 5-FU to FdUMP is through ribonucleotide reductase. On the right is a simple schematic showing the central dogma of the most publicized 5-FU resistant mechanism. Increase numbers of TS molecules (top) in a cell will be able to resist FdUMP; while low amounts of TS in a cell will be inhibited by FdUMP (bottom) causing cellular death.
Paper: Evaluating the drug-target relationship between thymidylate synthase expression and tumor response to 5-fluorouracil. Shayna L. Showalter, et al. Cancer Biol Ther. ;7(7):986-994. PMC3081718, F1
Pathway figure: History and metabolites of 5-FU
